Transcriptomic Profiling of Virus-Host Cell Interactions following Chicken Anaemia Virus (CAV) Infection in an In Vivo Model
Transcriptomic Profiling of Virus-Host Cell Interactions following Chicken Anaemia Virus (CAV) Infection in an In Vivo Model. Efstathios S. Giotis, et al. PLoS One. 2015;10(8):e0134866. PMC4526643, F2

Colored nodes represent differentially regulated genes () while genes in uncolored nodes were not identified as differentially expressed and were integrated into the computationally generated network indicating a relevance to it (). T-cell receptor signalling gene relationships were overlaid to the network. Solid interconnecting lines represent genes directly connected and dotted lines signify the indirect connection between genes and cellular functions. Top functions of the genes were related to T-cell receptor signalling, immune response and cellular assembly and death, identified around the MALT1 gene (in red). Node shapes represent different biological molecules.

Candidate Homo sapiens genes, from OCR of the figure and alias matching: PTP4A3, BAK1, CD2, CP, NFE2L2, GRAP2, DDT, ACOX1, SATB1
